# Benzoyl peroxide and tretinoin
KEGG drug D12338
Also called: Twyneo (TN)

[Properties]
* Component: Benzoyl peroxide, Tretinoin

[Efficacy]
* Anti-acne

[Diseases]
* Acne vulgaris

[Classification]
* Anatomical Therapeutic Chemical (ATC) classification > D DERMATOLOGICALS > D10 ANTI-ACNE PREPARATIONS > D10A ANTI-ACNE PREPARATIONS FOR TOPICAL USE > D10AE Peroxides > D10AE51 Benzoyl peroxide, combinations
* USP drug classification > Dermatological Agents > Acne and Rosacea Agents > Acne and Rosacea Agents, Combinations > Benzoyl Peroxide/ Tretinoin

[Comment]
* ATC code: D10AE51
* Product: D12338<US>

[Cross-references]
* PubChem: 497620751
